Protoporphyrin-IX biosynthesis in Bacillus cereus (strain ATCC 14579 / DSM 31 / CCUG 7414 / JCM 2152 / NBRC 15305 / NCIMB 9373 / NCTC 2599 / NRRL B-3711)

Class: Porphyrin-containing compound metabolism

Sub-pathway: 5-aminolevulinate from L-glutamyl-tRNA(Glu)
Step 1 of 2: Glutamyl-tRNA reductase, gene hemA (BC_4473), UniProt Q817Q8, EC 1.2.1.70
  (S)-4-amino-5-oxopentanoate + tRNA(Glu) + NADP(+) = L-glutamyl-tRNA(Glu) + NADPH + H(+) [RHEA:12344]
  Evidence for the pathway: by sequence model
Step 2 of 2: Glutamate-1-semialdehyde 2,1-aminomutase 1, gene hemL1 (BC_0512), UniProt Q81I85, EC 5.4.3.8
  (S)-4-amino-5-oxopentanoate = 5-aminolevulinate [RHEA:14265]
  Cofactors: pyridoxal 5'-phosphate
  Location: Cytoplasm
  Evidence for the pathway: by sequence model
Step 2 of 2: Glutamate-1-semialdehyde 2,1-aminomutase 2, gene hemL2 (BC_4468), UniProt Q817R3, EC 5.4.3.8
  (S)-4-amino-5-oxopentanoate = 5-aminolevulinate [RHEA:14265]
  Cofactors: pyridoxal 5'-phosphate
  Location: Cytoplasm
  Evidence for the pathway: by sequence model

Sub-pathway: coproporphyrinogen-III from 5-aminolevulinate
Step 2 of 4: Porphobilinogen deaminase, gene hemC (BC_4471), UniProt Q817R0, EC 2.5.1.61
  4 porphobilinogen + H2O = hydroxymethylbilane + 4 NH4(+) [RHEA:13185]
  Cofactors: dipyrromethane
  Function: Tetrapolymerization of the monopyrrole PBG into the hydroxymethylbilane pre-uroporphyrinogen in several discrete steps.
  Evidence for the pathway: by sequence model
Step 4 of 4: Uroporphyrinogen decarboxylase, gene hemE (BC_1068), UniProt Q81GW6, EC 4.1.1.37
  uroporphyrinogen III + 4 H(+) = coproporphyrinogen III + 4 CO2 [RHEA:19865]
  Location: Cytoplasm
  Evidence for the pathway: by sequence model
